Reaction: ATP + Histone <-> ADP + phosphorylated Histone (SABIO-RK)

Arabidopsis thaliana: non-specific serine/threonine protein kinase (EC 2.7.11.1), CML8 (O23320), CRK1 (O80673). Source: Characterization of a calmodulin-regulated Ca2+-dependent-protein-kinase-related protein kinase, AtCRK1, from Arabidopsis (PMID 15196054).
  - Histone + ATP => phosphorylated Histone + ADP; activated by Calmodulin-8; cofactor Ca2+
Arabidopsis thaliana: non-specific serine/threonine protein kinase (EC 2.7.11.1), CRK1 (O80673). Source: Characterization of a calmodulin-regulated Ca2+-dependent-protein-kinase-related protein kinase, AtCRK1, from Arabidopsis (PMID 15196054).
  - ATP + Histone => ADP + phosphorylated Histone
Arabidopsis thaliana: non-specific serine/threonine protein kinase (EC 2.7.11.1), CRK1 (O80673), CML8 (O23320). Source: Characterization of a calmodulin-regulated Ca2+-dependent-protein-kinase-related protein kinase, AtCRK1, from Arabidopsis (PMID 15196054).
  - ATP + Histone => ADP + phosphorylated Histone; activated by Calmodulin-8; cofactor Ca2+
Arabidopsis thaliana: non-specific serine/threonine protein kinase (EC 2.7.11.1), CRK1 (O80673), CAM2 (P0DH97). Source: Characterization of a calmodulin-regulated Ca2+-dependent-protein-kinase-related protein kinase, AtCRK1, from Arabidopsis (PMID 15196054).
  - ATP + Histone => phosphorylated Histone + ADP; activated by Calmodulin-2; cofactor Ca2+
  - Histone + ATP => ADP + phosphorylated Histone; activated by Calmodulin-2; cofactor Ca2+
Arabidopsis thaliana: non-specific serine/threonine protein kinase (EC 2.7.11.1), CAM4 (P0DH96), CRK1 (O80673). Source: Characterization of a calmodulin-regulated Ca2+-dependent-protein-kinase-related protein kinase, AtCRK1, from Arabidopsis (PMID 15196054).
  - Histone + ATP => ADP + phosphorylated Histone; activated by Calmodulin-4; cofactor Ca2+
  - ATP + Histone => phosphorylated Histone + ADP; activated by Calmodulin-4; cofactor Ca2+
Arabidopsis thaliana: non-specific serine/threonine protein kinase (EC 2.7.11.1), CAM7 (P59220), CRK1 (O80673). Source: Characterization of a calmodulin-regulated Ca2+-dependent-protein-kinase-related protein kinase, AtCRK1, from Arabidopsis (PMID 15196054).
  - ATP + Histone => ADP + phosphorylated Histone; activated by Calmodulin-7; cofactor Ca2+